MNXR184891: reaction in the MetaNetX namespace

Reaction: (3E)-phycoerythrobilin (MNXM1100855) + H(+) (MNXM1) + an [L-cysteine desulfurase] (MNXM6308) = alpha-C-phycoerythrins-PEB84 (MNXM1100976)
Mass and charge balanced.
Compounds:
- (3E)-phycoerythrobilin (MNXM1100855; metacycM:CPD-17223), C33H36N4O6, charge -2, SMILES C=CC1=C(C)[C@@H](CC2=N/C(=C\C3=C(CCC(=O)[O-])C(C)=C(/C=C4\NC(=O)[C@H](C)\C4=C/C)N3)C(CCC(=O)[O-])=C2C)NC1=O
- H(+) (MNXM1; mnx:PROTON), H, charge 1, SMILES [H+]
- an [L-cysteine desulfurase] (MNXM6308; metacycM:L-Cysteine-Desulfurases), C3H5NOS*2, charge 0, SMILES [*]N[C@@H](CS)C([*])=O
- alpha-C-phycoerythrins-PEB84 (MNXM1100976; seedM:cpd36124), C36H42N5O7S*2, charge -1, SMILES [*][NH2+][C@@H](CSC(C)C1=C(C)C(=O)N[C@H]1CC1=C(C)C(CCC(=O)[O-])=C(/C=C2\N=C(C[C@H]3NC(=O)C(C=C)=C3C)C(C)=C2CCC(=O)[O-])N1)C([*])=O

The same reaction in each source database:
- ModelSEED rxn42970: alpha-C-phycoerythrins-PEB84 = L-Cysteine-Desulfurases + (2R,3E)-phycoerythrobilin
